cytochrome P450 monooxygenase
KEGG ortholog K18397
Symbol: LTMK
EC: 1.14.21.-

Reactions catalysed
* Lolitrem E + NADPH + Oxygen + H+ <=> Lolitrem B + NADP+ + 2 H2O (R10368)
* Terpendole J + NADPH + Oxygen + H+ <=> Terpendole C + NADP+ + 2 H2O (R10381)

Pathways
* Indole diterpene alkaloid biosynthesis (map00403)
* Biosynthesis of secondary metabolites (map01110)

References
* Young CA et al. A complex gene cluster for indole-diterpene biosynthesis in the grass endophyte Neotyphodium lolii. Fungal Genet Biol 43:679-93 (2006) doi:10.1016/j.fgb.2006.04.004
* Saikia S et al. Functional analysis of an indole-diterpene gene cluster for lolitrem B biosynthesis in the grass endosymbiont Epichloe festucae. FEBS Lett 586:2563-9 (2012) doi:10.1016/j.febslet.2012.06.035
